# Prokineticin receptor 2 (gene PROKR2, UniProt Q8NFJ6, HMDBP07944, locus 20p12.3); also called G-protein coupled receptor 73-like 1, GPR73b, GPRg2, PK-R2

Organism: Homo sapiens
Location: Cell membrane; Multi-pass membrane protein
General function: Involved in G-protein coupled receptor protein signaling pathway
Specific function: Receptor for prokineticin 2. Exclusively coupled to the G(q) subclass of heteromeric G proteins. Activation leads to mobilization of calcium, stimulation of phosphoinositide turnover and activation of p44/p42 mitogen-activated protein kinase
Domains: 7tm_1 (PF00001)

## Associated metabolites
Calcium

## Gene Ontology
Component: integral to membrane; intrinsic to membrane; membrane part; cell part
Function: peptide receptor activity, g-protein coupled; neuropeptide y receptor activity; neuropeptide receptor activity; molecular transducer activity; signal transducer activity; receptor activity; peptide receptor activity
Process: signaling; signaling pathway; cell surface receptor linked signaling pathway; g-protein coupled receptor protein signaling pathway

## References
PMID 15489334, PMID 11780052, PMID 12427552, PMID 11886876, PMID 17054399